MLLT3 (MLLT3 super elongation complex subunit)
Homo sapiens, CollecTRI2

Regulator class: candidate transcription cofactor
Content: signed links from curated resources and from text mining of abstracts (ExTRI2); counts in brackets are statements of an increase or a decrease

Activated targets (15):
- AKT1 (AKT serine/threonine kinase 1): ExTRI2; PMID 31966817
- LDHA (lactate dehydrogenase A): ExTRI2; PMID 33928666
- BCL2 (BCL2 apoptosis regulator): ExTRI2; PMID 31966817
- HSPA4 (heat shock protein family A (Hsp70) member 4): ExTRI2; PMID 26873636
- MYC (MYC proto-oncogene, bHLH transcription factor): ExTRI2; PMID 31966817
- CXCL3 (C-X-C motif chemokine ligand 3): ExTRI2; PMID 37078828
- GNB2 (G protein subunit beta 2): ExTRI2; PMID 30209403
- MECOM (MDS1 and EVI1 complex locus): ExTRI2; PMID 22553314
- MEIS1 (Meis homeobox 1): ExTRI2; PMID 23210835
- FBP1 (fructose-bisphosphatase 1): ExTRI2 (3 up, 0 down); PMID 37565737
- JUN (Jun proto-oncogene, AP-1 transcription factor subunit): ExTRI2; PMID 31966817
- EPHA7 (EPH receptor A7): ExTRI2; PMID 17726105
- HOXA9 (homeobox A9): ExTRI2 (3 up, 0 down); PMID 20541477, 23210835, 20010842
- PCK2 (phosphoenolpyruvate carboxykinase 2, mitochondrial): ExTRI2 (3 up, 0 down); PMID 37565737
- HIF1A (hypoxia inducible factor 1 subunit alpha): ExTRI2; PMID 33928666

Repressed targets (13):
- BAX (BCL2 associated X, apoptosis regulator): TRRUST; PMID 15851483
- CDKN1A (cyclin dependent kinase inhibitor 1A): TRRUST; PMID 15851483
- EDN1 (endothelin 1): ExTRI2 (0 up, 7 down); PMID 23077601
- GRIN1 (glutamate ionotropic receptor NMDA type subunit 1): ExTRI2; PMID 20348416
- KMT2A (lysine methyltransferase 2A): ExTRI2 (1 up, 1 down); PMID 8681380, 19748670, 10677674
- MDM2 (MDM2 proto-oncogene): TRRUST; PMID 15851483
- MIR503 (microRNA 503): ExTRI2; PMID 19956200
- SCNN1A (sodium channel epithelial 1 subunit alpha): ExTRI2, TRRUST, SIGNOR (9 up, 25 down); PMID 18528488, 20159978, 24026182, 16636056, 25817867, 23891621, 23804453, 26167459 and 9 more
- SCNN1B (sodium channel epithelial 1 subunit beta): ExTRI2; PMID 20427473
- SCNN1G (sodium channel epithelial 1 subunit gamma): ExTRI2; PMID 20427473
- SGK1 (serum/glucocorticoid regulated kinase 1): ExTRI2; PMID 20427473
- SNAI1 (snail family transcriptional repressor 1): ExTRI2 (1 up, 1 down); PMID 33221433
- TBR1 (T-box brain transcription factor 1): ExTRI2 (0 up, 3 down); PMID 20348416

Targets with no sign in the literature, given a positive sign by the database's default rules (7):
- CTNNB1 (catenin beta 1): ExTRI2; PMID 31966817
- ETS1 (ETS proto-oncogene 1, transcription factor): ExTRI2; PMID 30974389
- HOXD4 (homeobox D4): ExTRI2; PMID 12242306
- MYB (MYB proto-oncogene, transcription factor): ExTRI2; PMID 29720585
- NRIP1 (nuclear receptor interacting protein 1): ExTRI2; PMID 34862757
- PARP1 (poly(ADP-ribose) polymerase 1): ExTRI2; PMID 32996365
- PTK2 (protein tyrosine kinase 2): ExTRI2; PMID 34862757
